Organism: Homo sapiens

Complexes listed under this subunit:
1. [this subunit] x3 [PDB; PDB:4bc5, PDB:4bc4, PDB:4bc2, PDB:4bc3]

Subunit: XYLB